Diagram of ergot alkaloid biosynthesis in the C
Comparison of Ergot Alkaloid Biosynthesis Gene Clusters in Claviceps Species Indicates Loss of Late Pathway Steps in Evolution of C. fusiformis . Nicole Lorenz, et al. Appl Environ Microbiol. 2007 Nov;73(22):7185-7191. PMC2168186, F8

Diagram of ergot alkaloid biosynthesis in the C. fusiformis wild type (WT) and a transformant carrying the CpcloA gene. In the C. fusiformis wild type the pathway ends at elymoclavine due to a nonfunctional CfcloA gene. In addition to elymoclavine, agroclavine accumulates, perhaps due to feedback inhibition. In the C. fusiformis transformant carrying a functional CpcloA gene, lysergic acid and elymoclavine accumulate. The absence of functional lpsA and lpsB genes in C. fusiformis apparently precludes the synthesis of ergopeptines in this transformant.
